Curated chemical-gene interactions, Comparative Toxicogenomics Database
Organism: Mytilus galloprovincialis

Effects on cell and tissue processes:
- the compound results in decreased regulation of immune response, in Tissues (PMID 26901476)
- the compound results in decreased regulation of primary metabolic process, in Tissues (PMID 26901476)
- [the compound results in decreased regulation of primary metabolic process] which results in decreased abundance of Glucose, in Tissues (PMID 26901476)
- [the compound results in decreased regulation of primary metabolic process] which results in decreased abundance of Glycogen, in Tissues (PMID 26901476)
- the compound results in decreased regulation of response to osmotic stress, in Tissues (PMID 26901476)
- [the compound results in decreased regulation of response to osmotic stress] which results in increased abundance of Betaine, in Tissues (PMID 26901476)
- [the compound results in decreased regulation of response to osmotic stress] which results in increased abundance of Taurine, in Tissues (PMID 26901476)

Compound: sodium arsenate (MeSH C009277)
